Relations of Homo sapiens IMPA2 in Recon X, through Pathway Commons
Pathway Commons derived these pairs by rule from the database's reactions. Any PMIDs belong to those reactions, and may not test the pair.

IMPA2 catalyses a step that follows the step catalysed by INPP1 [PMID 1377913, 2906139, 8390685, 9322233, 17068342]; INPP4B [PMID 1377913, 2906139, 7608176, 9295334, 9322233, 17068342]; ISYNA1 [PMID 1377913, 2906139, 9322233, 12941308, 15024000, 17068342]; PLCB3 [PMID 1377913, 1644792, 2167438, 2906139, 7607669, 7612006 and 19 more]; PLCB4 [PMID 1377913, 1644792, 2167438, 2906139, 7607669, 7612006 and 19 more]; PLCD1 [PMID 1377913, 1644792, 2167438, 2906139, 7607669, 7612006 and 19 more]; PLCD3 [PMID 1377913, 1644792, 2167438, 2906139, 7607669, 7612006 and 19 more]; PLCD4 [PMID 1377913, 1644792, 2167438, 2906139, 7607669, 7612006 and 19 more]; PLCE1 [PMID 1377913, 1644792, 2167438, 2906139, 7607669, 7612006 and 19 more]; PLCG1 [PMID 1377913, 1644792, 2167438, 2906139, 7607669, 7612006 and 19 more]; PLCG2 [PMID 1377913, 1644792, 2167438, 2906139, 7607669, 7612006 and 19 more]; PLCH1 [PMID 1377913, 1644792, 2167438, 2906139, 7607669, 7612006 and 19 more]; PLCH2 [PMID 1377913, 1644792, 2167438, 2906139, 7607669, 7612006 and 19 more]; PLCL1 [PMID 1377913, 1644792, 2167438, 2906139, 7607669, 7612006 and 19 more]; PLCXD2 [PMID 1377913, 1644792, 2167438, 2906139, 7607669, 7612006 and 19 more]; PLCZ1 [PMID 1377913, 1644792, 2167438, 2906139, 7607669, 7612006 and 19 more].
IMPA2 catalyses a step that precedes the step catalysed by CDIPT [PMID 1377913, 2425833, 2906139, 8110188, 9322233, 9407135 and 1 more]; FASN [PMID 1313850, 1377913, 1992775, 2906139, 3085711, 7822436 and 3 more]; MIOX [PMID 1377913, 2906139, 9322233, 15504367, 17068342, 18364358]; PLD2 [PMID 1377913, 2906139, 3135804, 9322233]; SLC2A13 [PMID 1377913, 2906139, 9322233, 11500374, 12750891]; SLC5A11 [PMID 1372904, 1377913, 2906139, 7537337, 7789985, 9322233 and 4 more]; SLC5A3 [PMID 1372904, 1377913, 2906139, 7537337, 7789985, 9322233 and 4 more].
IMPA2 controls consumption of 1D-myo-inositol 1-phosphate(2-) [PMID 1377913, 2906139, 9322233, 17068342]; 1D-myo-inositol 3-phosphate(2-) [PMID 1377913, 2906139, 9322233, 17068342]; 1D-myo-inositol 4-phosphate(2-) [PMID 1377913, 2906139, 9322233, 17068342].
IMPA2 controls production of myo-inositol [PMID 1377913, 2906139, 9322233, 17068342].